Ferrochelatase, mitochondrial (gene FECH, UniProt P22830, HMDBP01058, locus 18q21.3); also called Heme synthase, Protoheme ferro-lyase

Organism: Homo sapiens
EC: 4.98.1.1
Location: Peripheral membrane protein; Mitochondrion inner membrane; Matrix side
General function: Involved in ferrochelatase activity
Specific function: Catalyzes the ferrous insertion into protoporphyrin IX.
Domains: Ferrochelatase (PF00762)

Reactions:
reaction R00310 (experimental data)

Pathways:
Acute Intermittent Porphyria (SMP00344); Congenital Erythropoietic Porphyria (CEP) or Gunther Disease (SMP00345); Hereditary Coproporphyria (HCP) (SMP00342); Porphyria Variegata (PV) (SMP00346); Porphyrin and chlorophyll metabolism (map00860); Porphyrin Metabolism (SMP00024); protoheme biosynthesis

Associated metabolites:
Heme; Formyl-CoA; Protoporphyrin IX; Cholic acid (PMID 17139284, 17016423, 10592235); Hydrogen Ion; Fe2+

Gene Ontology:
Biological process: small molecule metabolic process; response to drug; response to ethanol; generation of precursor metabolites and energy; very-low-density lipoprotein particle assembly; cholesterol metabolic process; cellular response to dexamethasone stimulus; response to methylmercury; response to arsenic-containing substance; response to light stimulus; iron ion homeostasis; response to insecticide; heme biosynthetic process; response to lead ion; erythrocyte differentiation; detection of UV; protoporphyrinogen IX metabolic process; regulation of eIF2 alpha phosphorylation by heme; regulation of hemoglobin biosynthetic process; response to platinum ion
Cellular component: mitochondrial inner membrane; mitochondrial matrix
Function: catalytic activity; lyase activity; ferrochelatase activity
Molecular function: ferrous iron binding; iron-responsive element binding; 2 iron, 2 sulfur cluster binding; heme binding; ferrochelatase activity
Process: metabolic process; nitrogen compound metabolic process; tetrapyrrole metabolic process; porphyrin metabolic process; porphyrin biosynthetic process; heme biosynthetic process

References:
PMID 14702039, PMID 15489334, PMID 2260980, PMID 7983009, PMID 8276824, PMID 8973195, PMID 9712849, PMID 11175906, PMID 9211198, PMID 1755842, PMID 1376018, PMID 7910885, PMID 8757534, PMID 9585598, PMID 9740232, PMID 10942404, PMID 11375302, PMID 12063482, PMID 12601550, PMID 15286165, PMID 17196862